Drug: Etizolam (JP19/INN)
KEGG drug D01514
Also called: Sedekopan (TN)

[Properties]
Formula: C17H15ClN4S
Exact mass: 342.0706
Mol weight: 342.85

[Efficacy]
Antianxiety, Minor tranquilizer, Sedative-hypnotic

[Pathways of the targets]
Neuroactive ligand-receptor interaction (hsa04080)
GABAergic synapse (hsa04727)

[Metabolism]
Enzyme: CYP2C9, CYP3A4

[Class]
Neuropsychiatric agent
DG03202  Hypnotic
DG01567  GABA-A receptor agonist
DG01914  Anxiolytics, benzodiazepine derivatives
Metabolizing enzyme substrate
DG01642  CYP2C9 substrate
DG01633  CYP3A/CYP3A4 substrate
DG02913  CYP3A4 substrate

[Classification]
Anatomical Therapeutic Chemical (ATC) classification > N NERVOUS SYSTEM > N05 PSYCHOLEPTICS > N05B ANXIOLYTICS > N05BA Benzodiazepine derivatives > N05BA19 Etizolam
Therapeutic category of drugs in Japan > 1  Agents affecting nervous system and sensory organs > 11  Agents affecting central nervous system > 117  Psychotropics > 1179  Others
Drug groups > Neuropsychiatric agent > DG03202  Hypnotic
Drug groups > Neuropsychiatric agent > DG01567  GABA-A receptor agonist
Drug groups > Neuropsychiatric agent > DG01914  Anxiolytics, benzodiazepine derivatives
Drug groups > Metabolizing enzyme substrate > DG01642  CYP2C9 substrate
Drug groups > Metabolizing enzyme substrate > DG01633  CYP3A/CYP3A4 substrate > DG02913  CYP3A4 substrate
Target-based classification of drugs > Ion channels > Ligand-gated ion channels > GABA (ionotropic) > GABR
Drugs listed in the Japanese Pharmacopoeia > Chemicals
Drug metabolizing enzymes and transporters [br08309.html] > Drug metabolizing enzymes
Narcotics and psychotropics in Japan [br08308.html] > Psychotropics by Cabinet order Article 3 (78 substances)

[Comment]
Benzodiazepine derivative (thienodiazepine)
Therapeutic category: 1179
ATC code: N05BA19
Product: D01514<JP>

[Cross-references]
CAS: 40054-69-1
PubChem: 7848577
ChEBI: 31583
PDB-CCD: H4C[PDBj]
LigandBox: D01514
J-GLOBAL: J23.586E
